acetate---CoA ligase
EC 6.2.1.1
Class: Ligases > Forming carbon-sulfur bonds > Acid-thiol ligases
Systematic name: acetate:CoA ligase (AMP-forming)
Also called: acetyl-CoA synthetase; acetyl activating enzyme; acetate thiokinase; acyl-activating enzyme; acetyl coenzyme A synthetase; acetic thiokinase; acetyl CoA ligase; acetyl CoA synthase; acetyl-coenzyme A synthase; short chain fatty acyl-CoA synthetase; short-chain acyl-coenzyme A synthetase; ACS

## Reaction
ATP + acetate + CoA = AMP + diphosphate + acetyl-CoA

## Reactions in KEGG
Acetyl adenylate + CoA <=> AMP + Acetyl-CoA (R00236)
ATP + Acetate <=> Diphosphate + Acetyl adenylate (R00316)
ATP + Propanoate + CoA <=> AMP + Diphosphate + Propanoyl-CoA (R00925)
Propionyladenylate + CoA <=> AMP + Propanoyl-CoA (R00926)
ATP + Propanoate <=> Diphosphate + Propionyladenylate (R01354)
ATP + Acetate + CoA <=> AMP + Diphosphate + Acetyl-CoA (R00235)

## Substrates
ATP; acetate; CoA

## Products
AMP; diphosphate; acetyl-CoA

## Pathways
Glycolysis / Gluconeogenesis (map00010)
Pyruvate metabolism (map00620)
Glyoxylate and dicarboxylate metabolism (map00630)
Propanoate metabolism (map00640)
Methane metabolism (map00680)
Carbon fixation pathways in prokaryotes (map00720)
Metabolic pathways (map01100)
Biosynthesis of secondary metabolites (map01110)
Microbial metabolism in diverse environments (map01120)

## Comment
Also acts on propanoate and propenoate.

## Orthologs
acetyl-CoA synthetase (ACSS1_2, acs, K01895): human ACSS2, ACSS1; budding yeast ACS1, ACS2; Arabidopsis ACS; E. coli acs
disco-interacting protein 2 homolog A (DIP2A, K24907): human DIP2A
acetate/butyrate---CoA ligase (AAE7, ACN1, K01913): Arabidopsis AAE7

## History
EC 6.2.1.1 created 1961

## References
CHOU TC and LIPMANN F. Separation of acetyl transfer enzymes in pigeon liver extract. J Biol Chem 196:89-103 (1952) PMID:12980945
EISENBERG M. The acetate-activating enzyme of Rhodospirillum rubrum. Biochim Biophys Acta 16:58-65 (1955) PMID:14363230
HELE P. The acetate activating enzyme of beef heart. J Biol Chem 206:671-6 (1954) PMID:13143026
MILLERD A and BONNER J. Acetate activation and acetoacetate formation in plant systems. Arch Biochem Biophys 49:343-55 (1954) PMID:13159282
